Organism: Mus musculus
Source: miRTarBase
Content: experimentally tested microRNA to target interactions; genes are those of the organism named

Weak evidence from HITS-CLIP, PMID 21258322 (83):
Tapbpl, Mtfmt, Glod4, Wars2, Polr3k, Aoc2, Nkiras1, Denr, Nphs1, Mlxip, Nol9, Prr11, Vmp1, Ghdc, Loxl2, Ankfy1, Scaf11, Bloc1s3, Ttf1, Nip7, Phkg1, Naip2, Ociad2, Slc11a1, Gpi1,
Endov, Sp110, Tbc1d24, Spc24, Cflar, Klhl7, Prorsd1, Magt1, Comt, Lcmt2, Brip1, Irf9, Zfp12, Foxf2, Celf5, Lifr, Ptcra, Zfp949, Slc17a5, Mpv17, Prr5l, Bri3bp, Stxbp2, Mrpl9, Ifnar1,
Ttc9c, Rmi2, Churc1, Ccdc127, Itpk1, Zyg11b, Washc4, Nup133, Tedc2, Ppm1k, Dcaf10, Ncbp3, E2f1, Thap12, Prpf18, Zc3h12a, Dph5, Synrg, Lin28a, Bcas2, Bbip1, Irak1, Hemk2, Rabggta, Als2cl,
Exosc2, Slc7a14, Tmem69, Mettl25b, Rnf168, Trim43b, Sap18, Wdr89

Weak evidence from HITS-CLIP, PMID 23142080 (5):
- C3ar1 (complement component 3a receptor 1)
- Appbp2 (amyloid beta precursor protein binding protein 2)
- Zfp606 (zinc finger protein 606)
- Prkacb (protein kinase, cAMP dependent, catalytic, beta)
- Tcf4 (transcription factor 4)

Weak evidence from HITS-CLIP, PMID 23597149 (2):
Man1b1, Zfp174

Weak evidence from HITS-CLIP, PMID 25083871 (8):
Slfn5, Ehbp1l1, Ogdh, Qpct, Zfp935, Cyp2e1, Cfap141, A830018L16Rik

microRNA: mmu-miR-717
